L-lysine biosynthesis via DAP pathway in Thermus thermophilus (strain ATCC 27634 / DSM 579 / HB8)

Class: Amino-acid biosynthesis

Sub-pathway: (S)-tetrahydrodipicolinate from L-aspartate
Step 3 of 4: 4-hydroxy-tetrahydrodipicolinate synthase, gene dapA (TTHA0957), UniProt Q5SJQ1, EC 4.3.3.7
  L-aspartate 4-semialdehyde + pyruvate = (2S,4S)-4-hydroxy-2,3,4,5-tetrahydrodipicolinate + H2O + H(+) [RHEA:34171]
  Location: Cytoplasm
  Function: Catalyzes the condensation of (S)-aspartate-beta-semialdehyde [(S)-ASA] and pyruvate to 4-hydroxy-tetrahydrodipicolinate (HTPA).
  Evidence for the pathway: by sequence model
